Organism: Homo sapiens
EC: 2.3.1.23; 2.3.1.n6; 2.3.1.121; 2.3.1.67; 2.3.1.n7
Copies in the complex: 4

Function:
Displays acyl-CoA-dependent lysophospholipid acyltransferase activity with a subset of lysophospholipids as substrates; converts lysophosphatidylethanolamine to phosphatidylethanolamine, lysophosphatidylcholine to phosphatidycholine, 1-alkenyl-lysophatidylethanolamine to 1- alkenyl-phosphatidylethanolamine, lysophosphatidylglycerol and alkyl-lysophosphatidylcholine to phosphatidylglycerol and alkyl- phosphatidylcholine, respectively. In contrast, has no lysophosphatidylinositol, glycerol-3-phosphate, diacylglycerol or lysophosphatidic acid acyltransferase activity. Prefers long chain acyl-CoAs (C16, C18) as acyl donors

Reactions catalysed:
D-Sedoheptulose 7-phosphate => D-glycero-D-manno-heptose 7-phosphate

Enzyme or complex: D-sedoheptulose 7-phosphate isomerase (Lysophospholipid acyltransferase LPCAT4, LPCAT4, UniProt Q643R3)